Organism: Saccharomyces cerevisiae (strain ATCC 204508 / S288c) (Baker's yeast)

Member: Purine nucleoside phosphorylase, gene PNP1 (YLR209C), UniProt Q05788, EC 2.4.2.1
  a purine D-ribonucleoside + phosphate = a purine nucleobase + alpha-D-ribose 1-phosphate [RHEA:19805]
  Function: The purine nucleoside phosphorylases catalyze the phosphorolytic breakdown of the N-glycosidic bond in the beta-(deoxy)ribonucleoside molecules, with the formation of the corresponding free purine bases and pentose-1-phosphate. Cleaves guanosine and inosine (By similarity).

Pathway: purine nucleoside salvage (purine metabolism) in Saccharomyces cerevisiae (strain ATCC 204508 / S288c) (Baker's yeast).
